# Transferred to 3.6.5.6
EC 3.6.1.51
Class: Hydrolases > Acting on acid anhydrides > In phosphorus-containing anhydrides

Comment:
  Transferred entry: tubulin GTPase. Now EC 3.6.5.6, tubulin GTPase

History:
  EC 3.6.1.51 created 2000, deleted 2003
